Reaction: H+ + NADPH + D-Xylulose <-> NADP+ + D-Arabitol (SABIO-RK)

Uromyces fabae: D-arabinitol dehydrogenase (NADP+) (EC 1.1.1.287), ARD1 (Q4R0J7). Source: Characterization of a Novel NADP+- Dependent D-Arabitol Dehydrogenase from the Plant Pathogen Uromyces fabae (PMID 15796718).
  - D-Arabitol + NADP+ => NADPH + H+ + D-Xylulose; recombinant; pH 9; Km(NADP+) 8e-05 M, Km(D-Arabitol) 0.834 M, Vmax 3.2e-05 mol s^-1 g^-1, Vmax 2e-05 mol s^-1 g^-1, concentration(NADP+) 1.25e-05 to 0.0007 M, concentration(D-Arabitol) 0.001 to 1 M
  - NADP+ + D-Arabitol => D-Xylulose + H+ + NADPH; recombinant; pH 6; Km(NADP+) 0.00015 M, Vmax 1.617e-06 mol s^-1 g^-1, concentration(NADP+) 1.25e-05 to 0.0007 M, Km(D-Arabitol) 0.706 M, concentration(D-Arabitol) 0.001 to 1 M, Vmax 1.95e-06 mol s^-1 g^-1
  - D-Xylulose + NADPH + H+ => D-Arabitol + NADP+; recombinant; pH 6; concentration(D-Xylulose) 0.001 to 1 M, Km(D-Xylulose) 0.0078 M, Vmax 2.552e-07 mol s^-1 g^-1, Vmax 1.652e-07 mol s^-1 g^-1, Km(NADPH) 0.00026 M, concentration(NADPH) 1.25e-05 to 0.0007 M